ACTR8: pathway-derived functional interactions
Reactome functional interaction network. Organism: Homo sapiens.

- ACTR8 acts on [activation] CETN2, COPS2, COPS3, COPS4, COPS5, COPS6, COPS7A, COPS7B, COPS8, CUL4A, CUL4B, DDB1, DDB2, GPS1, RAD23B, RBX1, XPC.
- ACTR8 is acted on by [expression control, same complex] YY1.
- ACTR8 is functionally linked, without direction, to [same complex, shared input] UCHL5.
- ACTR8 is functionally linked, without direction, to [same complex] ACTB, ACTL6A, ACTR5, INO80, INO80B, INO80C, INO80D, INO80E, MCRS1, NFRKB, RUVBL1, TFPT.